Caption: The gene boxes containing the zebrafish gene short names in italics and their relationships were obtained from the corresponding human KEGG-pathway. All those genes appearing in the Figure were assayed for transcript expression. Capital letters, inputs (black) and outputs (blue) of the pathway. Vertical parallel lines, cellular membranes. Continuous black arrows, activation between gene products. Discontinuous black arrows, inhibition between gene products. Gray form, main pathway. Folds were calculated as described in methods by the formula, fluorescence value 2- or 30-days after infection / fluorescence mean value in non-infected controls. Red italic letters, downregulated transcripts with folds <0.5. Orange italic letters, downregulated transcripts with folds <0.66. Bright green italic letters, upregulated transcripts with folds >2. Dark green italic letters, upregulated transcripts with folds >1.5. Black italic letters, not differentially expressed. Gene short names surrounded by an square, multipath genes. Gray form, downstream pathway beginning with cell membrane toll-like receptors (tlr1, tlr2, tlr4, tlr5b and tlr6). Ovoid brown forms, tlrs. Gene italic letters were colored as follows: red <0.5, orange <0.66, dark green >1.5 and bright green >2 folds. A, 2-days after SVCV infection. B, 30-days after SVCV infection (survivors).
Paper: Identification of Multipath Genes Differentially Expressed in Pathway-Targeted Microarrays in Zebrafish Infected and Surviving Spring Viremia Carp Virus (SVCV) Suggest Preventive Drug Candidates. Paloma Encinas, et al. PLoS One. 2013;8(9):e73553. PMC3772095, Figure 2
Pathway figure: Identification of Multipath Genes Differentially Expressed in Pathway-Targeted Microarrays in Zebrafish Infected and Surviving Spring Viremia Carp Virus (SVCV) Suggest Preventive Drug Candidates
